A drug

Properties
- Formula: C6H12Br2O4
- Exact mass: 305.9102
- Mol weight: 307.96

Efficacy
- Antineoplastic, Alkylating agent

Targets
- DNA

Class
- Antineoplastic
- DG01677  Alkylating agent

This drug is Mitobronitol (JAN/INN).
KEGG drug D02020

Classification
- Anatomical Therapeutic Chemical (ATC) classification > L ANTINEOPLASTIC AND IMMUNOMODULATING AGENTS > L01 ANTINEOPLASTIC AGENTS > L01A ALKYLATING AGENTS > L01AX Other alkylating agents > L01AX01 Mitobronitol
- Drug groups > Antineoplastic > DG01677  Alkylating agent

Comment
- Same as: C13522
- ATC code: L01AX01

Cross-references
- CAS: 488-41-5
- PubChem: 7849082
- ChEBI: 34853
- LigandBox: D02020
- J-GLOBAL: J2.056G
